MAP1LC3A: innate immunity interactions
Curated in InnateDB. Organism: Homo sapiens.

APP physically associates with MAP1LC3A (physical association). protein array, PMID 21832049
NUP62 (P62) physically associates with MAP1LC3A (LC3A) (physical association). coimmunoprecipitation, epithelial cell, uterine cervix, PMID 17580304